Murein Biosynthesis in Escherichia coli str. K-12 substr. MG1655
Subsystem of iJO1366, a genome-scale metabolic model of Escherichia coli str. K-12 substr. MG1655. It holds 15 reactions and 10 genes.

- 2 Undecaprenyl-diphospho-N-acetylmuramoyl-(N-acetylglucosamine)-L-ala-D-glu-meso-2,6-diaminopimeloyl-D-ala-D-ala [cytosol] -> 2 H+ [cytosol] + Two linked disacharide pentapeptide murein units (uncrosslinked, middle of chain) [periplasm] + 2 Undecaprenyl diphosphate [cytosol]. Murein polymerizing transglycosylase, encoded by (mrcA and murJ) or (mrcB and murJ) or (murJ and pbpC). MetaNetX MNXR143249.
- Two linked disacharide pentapeptide murein units (uncrosslinked, middle of chain) -> D-Alanine + Two disacharide linked murein units, pentapeptide crosslinked tetrapeptide (A2pm->D-ala) (middle of chain) in the periplasm. Murein crosslinking transpeptidase 1A:(A2pm->D-ala) (periplasm), encoded by ftsI or mrdA or mrcB or mrcA. MetaNetX MNXR101426.
- H2O + Two disacharide linked murein units, pentapeptide crosslinked tetrapeptide (A2pm->D-ala) (middle of chain) -> D-Alanine + Two disacharide linked murein units, tetrapeptide corsslinked tetrapeptide (A2pm->D-ala) (middle of chain) in the periplasm. Murein D,D-carboxypeptidase (murein5px4p) (periplasm) (EC 3.4.16.4), encoded by dacA or dacB or dacC or dacD. MetaNetX MNXR143206.
- H2O + Two disacharide linked murein units, pentapeptide crosslinked tetrapeptide (A2pm->D-ala) (middle of chain) -> D-Alanyl-D-alanine + Two disacharide linked murein units, tripeptide crosslinked tetrapeptide (A2pm->D-ala) (middle of chain) in the periplasm. Murein L,D-carboxypeptidase (murein5px4p) (periplasm) (EC 3.4.17.13), no gene assigned. MetaNetX MNXR143237.
- Two linked disacharide pentapeptide murein units (uncrosslinked, middle of chain) -> D-Alanyl-D-alanine + Two disacharide linked murein units, pentapeptide corsslinked tripeptide (A2pm->A2pm) (middle of chain) in the periplasm. Murein crosslinking transpeptidase 1B:(A2pm->A2pm) (periplasm), encoded by mrcB or mrcA. MetaNetX MNXR143204.
- H2O + Two disacharide linked murein units, pentapeptide corsslinked tripeptide (A2pm->A2pm) (middle of chain) -> D-Alanyl-D-alanine + Two disacharide linked murein units, tripeptide crosslinked tripeptide (A2pm->A2pm) (middle of chain) in the periplasm. Murein L,D-carboxypeptidase (murein5px3p) (periplasm) (EC 3.4.17.13), no gene assigned. MetaNetX MNXR143241.
- H2O + Two linked disacharide pentapeptide murein units (uncrosslinked, middle of chain) -> D-Alanine + Two linked disacharide pentapeptide and tetrapeptide murein units (uncrosslinked, middle of chain) in the periplasm. Murein D,D-carboxypeptidase (murein5p5p) (periplasm) (EC 3.4.16.4), encoded by dacA or dacB or dacC or dacD. MetaNetX MNXR101431.
- H2O + Two linked disacharide pentapeptide and tetrapeptide murein units (uncrosslinked, middle of chain) -> D-Alanine + Two linked disacharide tetrapeptide murein units (uncrosslinked, middle of chain) in the periplasm. Murein D,D-carboxypeptidase (murein5p4p) (periplasm) (EC 3.4.16.4), encoded by dacA or dacB or dacC or dacD. MetaNetX MNXR143208.
- H2O + Two linked disacharide tetrapeptide murein units (uncrosslinked, middle of chain) -> D-Alanine + Two linked disacharide tetrapeptide and tripeptide murein units (uncrosslinked, middle of chain) in the periplasm. Murein L,D-carboxypeptidase (murein4p4p) (periplasm) (EC 3.4.17.13), no gene assigned. MetaNetX MNXR143238.
- H2O + Two linked disacharide tetrapeptide and tripeptide murein units (uncrosslinked, middle of chain) -> D-Alanine + Two linked disacharide tripeptide murein units (uncrosslinked, middle of chain) in the periplasm. Murein L,D-carboxypeptidase (murein4p3p) (periplasm) (EC 3.4.17.13), no gene assigned. MetaNetX MNXR143240.
- H2O + Two linked disacharide pentapeptide murein units (uncrosslinked, middle of chain) -> D-Alanyl-D-alanine + Two linked disacharide pentapeptide and tripeptide murein units (uncrosslinked, middle of chain) in the periplasm. Murein L,D-carboxypeptidase (murein5p5p) (periplasm) (EC 3.4.17.13), no gene assigned. MetaNetX MNXR143239.
- H2O + Two linked disacharide pentapeptide and tripeptide murein units (uncrosslinked, middle of chain) -> D-Alanine + Two linked disacharide tetrapeptide and tripeptide murein units (uncrosslinked, middle of chain) in the periplasm. Murein D,D-carboxypeptidase (murein5p3p) (periplasm) (EC 3.4.16.4), encoded by dacA or dacB or dacC or dacD. MetaNetX MNXR143209.
- Two linked disacharide pentapeptide murein units (uncrosslinked, middle of chain) [periplasm] + Undecaprenyl-diphospho-N-acetylmuramoyl-(N-acetylglucosamine)-L-ala-D-glu-meso-2,6-diaminopimeloyl-D-ala-D-ala [cytosol] -> H+ [cytosol] + Three linked disacharide pentapeptide murein units (uncrosslinked, middle of chain) [periplasm] + Undecaprenyl diphosphate [cytosol]. Murein polymerizing transglycosylase 2 (three linked units), encoded by (mrcA and murJ) or (mrcB and murJ) or (murJ and pbpC). MetaNetX MNXR143250.
- Three linked disacharide pentapeptide murein units (uncrosslinked, middle of chain) -> 2 D-Alanine + Three disacharide linked murein units (pentapeptide crosslinked tetrapeptide (A2pm->D-ala) tetrapeptide corsslinked tetrapeptide (A2pm->D-ala)) (middle of chain) in the periplasm. Murein crosslinking transpeptidase 1A:(A2pm->D-ala) (periplasm), encoded by ftsI or mrdA or mrcA or mrcB. MetaNetX MNXR143205.
- H2O + Three disacharide linked murein units (pentapeptide crosslinked tetrapeptide (A2pm->D-ala) tetrapeptide corsslinked tetrapeptide (A2pm->D-ala)) (middle of chain) -> D-Alanine + Three disacharide linked murein units (tetrapeptide crosslinked tetrapeptide (A2pm->D-ala) & tetrapeptide corsslinked tetrapeptide (A2pm->D-ala)) (middle of chain) in the periplasm. Murein D,D-carboxypeptidase (murein5px4px4p) (periplasm) (EC 3.4.16.4), encoded by dacA or dacB or dacC or dacD. MetaNetX MNXR143207.

Genes: ftsI, mrdA, mrcB, mrcA, dacA, dacB, dacC, dacD, murJ, pbpC